Sterol O-acyltransferase 2 (ARE2, YNR019W, UniProt P53629); also called Sterol-ester synthase 2

Organism: Saccharomyces cerevisiae S288C
EC: 2.3.1.-
Location: Endoplasmic reticulum membrane; Multi-pass membrane protein
General function: Involved in O-acyltransferase activity
Specific function: Ensures probably most of the acyltransferase activity. Suppression of ARE2 reduces sterol ester levels to 25% of the normal value

Reactions:
ergosterol + oleoyl-CoA <=> ergosteryl oleate + Coenzyme A
ergosterol <=> ergosteryl palmitoleate + Coenzyme A

Pathways:
Steroid biosynthesis (PW002482); Steroid biosynthesis (ec00100)

Metabolites:
Coenzyme A; Cholesterol; oleoyl-CoA; ergosteryl oleate; ergosterol; ergosteryl palmitoleate

References:
PMID 8650549, PMID 8798656, PMID 9169873, PMID 14562106, PMID 17330950, PMID 17287358, PMID 17563356, PMID 18407956